small regulatory RNA OmrA
KEGG ortholog K18522
Symbol: omrA, rygA

Pathways
Biofilm formation - Escherichia coli (map02026)

Genes in model organisms
Escherichia coli K-12 MG1655: omrA
